Dihydroorotate dehydrogenase (pyrD, b0945, UniProt P0A7E1); also called DHOdehase, DHOD, DHODase, Dihydroorotate oxidase

Organism: Escherichia coli K-12 MG1655
EC: 1.3.5.2
Location: Cell membrane; Peripheral membrane protein
General function: Involved in catalytic activity
Specific function: (S)-dihydroorotate + a quinone = orotate + a quinol

Reactions
4,5-Dihydroorotic acid + Ubiquinone-1 => Ubiquinol-1 + Orotic acid
4,5-Dihydroorotic acid + a ubiquinone => Orotic acid + a ubiquinol
4,5-Dihydroorotic acid + a menaquinone => Orotic acid + a menaquinol

Metabolites
4,5-Dihydroorotic acid; Fumaric acid; Hydroquinone; Menaquinol 8; Orotic acid; Quinone; Succinic acid; Ubiquinol-1; Ubiquinol-8; Ubiquinone-1; Ubiquinone-8

Gene Ontology
Component: cell part; membrane
Function: catalytic activity; dihydroorotate dehydrogenase activity; dihydroorotate oxidase activity; oxidoreductase activity; oxidoreductase activity, acting on the CH-CH group of donors; oxidoreductase activity, acting on the CH-CH group of donors, quinone or related compound as acceptor
Process: 'de novo' pyrimidine base biosynthetic process; cellular aromatic compound metabolic process; cellular metabolic process; cellular nitrogen compound metabolic process; metabolic process; nitrogen compound metabolic process; nucleobase metabolic process; nucleobase, nucleoside and nucleotide metabolic process; nucleobase, nucleoside, nucleotide and nucleic acid metabolic process; nucleoside phosphate metabolic process; nucleotide metabolic process; oxidation reduction; pyrimidine base biosynthetic process; pyrimidine base metabolic process; pyrimidine nucleoside monophosphate biosynthetic process; pyrimidine nucleotide biosynthetic process; pyrimidine nucleotide metabolic process; pyrimidine ribonucleoside monophosphate biosynthetic process; UMP biosynthetic process

References
PMID 9278503, PMID 16738553, PMID 2992959, PMID 12220493, PMID 8905232